Functional roles, each with the reactions it catalyses.

Ribulokinase (EC 2.7.1.16)
  ATP + D-Ribulose <=> ADP + H+ + D-Ribulose5-phosphate (rxn01114)
  ATP + L-Ribulose <=> ADP + H+ + L-ribulose-5-phosphate (rxn01763)
L-2-keto-3-deoxyarabonate dehydratase (EC 4.2.1.43)
  2-dehydro-3-deoxy-L-arabinonate => H2O + 2,5-Dioxopentanoate (rxn01633)
2-ketoglutaric semialdehyde dehydrogenase (EC 1.2.1.26)
  H2O + NADP + 2,5-Dioxopentanoate => NADPH + 2-Oxoglutarate + 2 H+ (rxn00196)
Alpha-N-arabinofuranosidase (EC 3.2.1.55)
  3 H2O + Arabinan <=> 3 L-Arabinose (rxn09988)
Alpha-N-arabinofuranosidase 2 (EC 3.2.1.55)
  3 H2O + Arabinan <=> 3 L-Arabinose (rxn09988)
L-arabinose 1-dehydrogenase (EC 1.1.1.46)
  NAD + L-Arabinose <=> NADH + H+ + L-Arabinono-1,4-lactone (rxn01289)
L-arabinolactonase (EC 3.1.1.15)
  H2O + L-Arabinono-1,4-lactone => H+ + L-Arabinonate (rxn01830)
L-arabonate dehydratase (EC 4.2.1.25)
  L-Arabinonate => H2O + 2-Dehydro-3-deoxy-D-pentonate (rxn01828)
L-arabinose isomerase (EC 5.3.1.4)
  L-Arabinose <=> L-Ribulose (rxn01292)
L-ribulose-5-phosphate 4-epimerase (EC 5.1.3.4)
  L-ribulose-5-phosphate <=> D-Xylulose5-phosphate (rxn04082)
Alpha-arabinosides ABC transport system, permease protein 1
  H2O [inside] + ATP [inside] + L-Arabinose [outside] => ADP [inside] + Phosphate [inside] + H+ [inside] + L-Arabinose [inside] (rxn05173)
Alpha-arabinosides ABC transport system, permease protein 2
  H2O [inside] + ATP [inside] + L-Arabinose [outside] => ADP [inside] + Phosphate [inside] + H+ [inside] + L-Arabinose [inside] (rxn05173)
L-arabinose transport ATP-binding protein AraG (TC 3.A.1.2.2)
  H2O [inside] + ATP [inside] + L-Arabinose [outside] => ADP [inside] + Phosphate [inside] + H+ [inside] + L-Arabinose [inside] (rxn05173)
L-arabinose transport system permease protein (TC 3.A.1.2.2)
  H2O [inside] + ATP [inside] + L-Arabinose [outside] => ADP [inside] + Phosphate [inside] + H+ [inside] + L-Arabinose [inside] (rxn05173)
L-arabinose-binding periplasmic protein precursor AraF (TC 3.A.1.2.2)
  H2O [inside] + ATP [inside] + L-Arabinose [outside] => ADP [inside] + Phosphate [inside] + H+ [inside] + L-Arabinose [inside] (rxn05173)
Arabinose-proton symporter
  H+ [outside] + L-Arabinose [outside] <=> H+ [inside] + L-Arabinose [inside] (rxn05500)
  H+ [outside] + Galactose [outside] <=> H+ [inside] + Galactose [inside] (rxn05566)
  H+ [outside] + Xylose [outside] <=> H+ [inside] + Xylose [inside] (rxn05671)

The SEED subsystem above is Experimental-COG3533.
Class: Experimental Subsystems